MNXR105606: Amino Acid-Polyamine-Organocation (APC)

Reaction: L-homoserine [side 1] + L-isoleucine [side 2] = L-homoserine [side 2] + L-isoleucine [side 1]
Mass and charge balanced. Transport between compartments.
Compounds:
- L-homoserine (MNXM353; chebi:57476), C4H9NO3, charge 0, SMILES [NH3+][C@@H](CCO)C(=O)[O-]
- L-isoleucine (MNXM728337; chebi:58045), C6H13NO2, charge 0, SMILES CC[C@H](C)[C@H]([NH3+])C(=O)[O-]
EC numbers: 2.A.3.8.1

The same reaction in each source database:
- BiGG r1662 (Amino Acid-Polyamine-Organocation (APC)): L-Homoserine [cytosol] + L-Isoleucine [extracellular] = L-Isoleucine [cytosol] + L-Homoserine [extracellular]
- VMH r1662: L-homoserine [extracellular] + L-isoleucine [cytosol] => L-homoserine [cytosol] + L-isoleucine [extracellular]
